Relations of Homo sapiens ESD in HumanCyc, through Pathway Commons
These relations were computed from reaction records, so a cited paper may support only one of the underlying steps.

ESD catalyses a step that precedes the step catalysed by ACSS1 [PMID 4140137, 4190298, 4436331, 8460164]; ACSS2 [PMID 4140137, 4190298, 4436331, 8460164, 10843999]; ACSS3 [PMID 4140137, 4190298, 4436331, 8460164]; ALOX15 [PMID 4436331, 8376607]; CHAC1 [PMID 4436331, 27913623]; CHAC2 [PMID 4436331, 27913623]; GGT3P [PMID 4436331]; GGT5 [PMID 1676842, 4436331]; GGT6 [PMID 4436331, 18357469]; GGT7 [PMID 4436331, 18357469]; GLO1 [PMID 4436331, 7684374, 8449929, 8460164]; GLRX [PMID 2394726, 4436331]; GPX1 [PMID 4436331, 5549561, 6816802, 8204670]; GPX2 [PMID 4436331, 8428933, 8460164, 15802613, 17015272, 17015273]; GPX3 [PMID 3619451, 3668526, 4436331]; GPX4 [PMID 4436331, 7476373, 8460164, 15802613, 17015272, 17015273 and 1 more]; GPX5 [PMID 4436331]; GPX6 [PMID 4436331]; GPX7 [PMID 4436331, 22157330]; GPX8 [PMID 4436331]; GSTA1 [PMID 4436331, 8431482]; GSTA2 [PMID 4436331, 8431482]; GSTA3 [PMID 4436331]; GSTA4 [PMID 4436331]; GSTA5 [PMID 4436331].
ESD catalyses a step that precedes the step catalysed by GSTK1 [PMID 4436331]; GSTM1 [PMID 4436331]; GSTM2 [PMID 4436331]; GSTM3 [PMID 4436331]; GSTM4 [PMID 4436331, 31589826]; GSTM5 [PMID 4436331]; GSTO1 [PMID 4436331, 10783391]; GSTO2 [PMID 4436331]; GSTP1 [PMID 4436331]; GSTT1 [PMID 4436331]; GSTT2 [PMID 4436331]; GSTZ1 [PMID 4436331, 12852784]; LTC4S [PMID 1454853, 4436331]; MGST1 [PMID 3372534, 3770744, 4436331, 4768551, 8703034, 8812420 and 2 more]; MGST2 [PMID 3372534, 3770744, 4436331, 4768551, 8703034, 8812420 and 2 more]; MGST3 [PMID 3372534, 3770744, 4436331, 4768551, 8703034, 8812420 and 2 more]; MTHFD1 [PMID 1881876, 4436331, 8460164]; MTHFD1L [PMID 4436331, 16171773]; SQOR [PMID 4436331, 22852582].
ESD controls consumption of 4-methylumbelliferyl acetate.
ESD controls production of 4-methylumbelliferone; acetate.